Organism: Acinetobacter baylyi (strain ATCC 33305 / BD413 / ADP1)

Sub-pathway: glycine from L-serine
Step 1 of 1: Serine hydroxymethyltransferase, gene glyA (ACIAD2255), UniProt Q6FA66, EC 2.1.2.1
  (6R)-5,10-methylene-5,6,7,8-tetrahydrofolate + glycine + H2O = (6S)-5,6,7,8-tetrahydrofolate + L-serine [RHEA:15481]
  Cofactors: pyridoxal 5'-phosphate
  Location: Cytoplasm
  Evidence for the pathway: by sequence model

Pathway: glycine biosynthesis (amino-acid biosynthesis) in Acinetobacter baylyi (strain ATCC 33305 / BD413 / ADP1).
